Pathway figure: Tailoring of Membrane Proteins by Alternative Splicing of Pre-mRNA
Paper: Tailoring of Membrane Proteins by Alternative Splicing of Pre-mRNA. Kathleen F. Mittendorf, et al. Biochemistry. ;51(28):5541-5556. PMC3448030, F6
Possible Homo sapiens genes, matched automatically to the figure's text: PSEN1, PSEN2, BACE1, APP, PPY, NFIX, APH1A, SUCLA2, TFF1, TAS2R64P, PSENEN, NFIA, NFIB, NFIC, ESCO1, TAS2R62P, APH1B, HTR4, PARP2

Caption: (A) APP processing pathways. Left: Non-amyloidogenic processing is initiated by α-secretase to produce C83, which is further processed by γ-secretase to produce the amyloid precursor protein intracellular domain (AICD) and the p3 peptide. Right: amyloidogenic processing is initiated by β-secretase to produce C99, which is further processed by γ-secretase to produce the AICD and the Aβ peptide. The Aβ peptide can form toxic oligomers and aggregates. Proteins affected by AS are highlighted in blue. (B) Alternative splicing of presenilin impacts γ-secretase activity. Exon 9 removal in PS1 results in a constitutively active form of the protein by considerably shortening the autoinhibitory loop and removing the endoproteolytic cleavage site. Exon 5 skipping in PS2 results in protein truncation after the autoinhibitory loop, creating a variant that is missing the CTF that is required for catalytic activity. (C) Exon 4 removal in APH-1b results in removal of the entire fourth TM segment, causing inverted topology of the last three TM segments (purple). This also results in the omission of the GXXXG motif that is required for γ-secretase assembly. (D) AS of the 5-HT4 receptor results in a much shorter C-terminal tail, which presumably alters the signaling properties of this GPCR.
